Dicyclohexylcarbodiimide
Rattus norvegicus, Comparative Toxicogenomics Database, MeSH D004024

Interactions in context:
- Dicyclohexylcarbodiimide inhibits the reaction [SLC39A10 protein results in increased uptake of Zinc] (PMID 16804107)
